# WT1 (WT1 transcription factor)

Organism: Homo sapiens
Source: TRRUST v2
Content: regulatory links found by sentence-based text mining and checked by hand

Activated targets (17):
- CXXC5 (CXXC finger protein 5): PMID 20220130
- VDR (vitamin D receptor): PMID 23362234, 11050081, 11773605
- ETS1 (ETS proto-oncogene 1, transcription factor): PMID 18212735, 20842112
- SRY (sex determining region Y): PMID 11278460
- PODXL (podocalyxin like): PMID 15155752
- DNMT3A (DNA methyltransferase 3 alpha): PMID 23042785
- HBEGF (heparin binding EGF like growth factor): PMID 22641673, 17430890
- ODC1 (ornithine decarboxylase 1): PMID 8604351
- AMH (anti-Mullerian hormone): PMID 11097782
- CD14 (CD14 molecule): PMID 9484784
- ITGAX (integrin subunit alpha X): PMID 9484784
- SMAD3 (SMAD family member 3): PMID 20842112
- ADGRE5 (adhesion G protein-coupled receptor E5): PMID 22313360
- NDRG2 (NDRG family member 2): PMID 17688410
- JUN (Jun proto-oncogene, AP-1 transcription factor subunit): PMID 20842112
- VEGFA (vascular endothelial growth factor A): PMID 20871039, 16572586, 17127464
- CKM (creatine kinase, M-type): PMID 8389468

Repressed targets (21):
- IGF1R (insulin like growth factor 1 receptor): PMID 10499530, 12444079, 11001824, 15345673
- EGFR (epidermal growth factor receptor): PMID 9291179
- PDGFA (platelet derived growth factor subunit A): PMID 1429549, 7535092, 8415628
- CIAO1 (cytosolic iron-sulfur assembly component 1): PMID 9556563
- CDC73 (cell division cycle 73): PMID 24257751
- CAMP (cathelicidin antimicrobial peptide): PMID 12213901
- MYB (MYB proto-oncogene, transcription factor): PMID 7559553
- CDH1 (cadherin 1): PMID 23298185, 23945386
- IGF2 (insulin like growth factor 2): PMID 1323141, 7535092, 8634146, 10606246
- PAX2 (paired box 2): PMID 9738017, 9916932
- CCNE1 (cyclin E1): PMID 11919196
- UBE2I (ubiquitin conjugating enzyme E2 I): PMID 8798754
- IRF8 (interferon regulatory factor 8): PMID 20237505
- TBXA2R (thromboxane A2 receptor): PMID 19067769
- STIM1 (stromal interaction molecule 1): PMID 20123987
- CYP19A1 (cytochrome P450 family 19 subfamily A member 1): PMID 12213901
- AR (androgen receptor): PMID 11299720
- TERT (telomerase reverse transcriptase): PMID 18754863, 20842112
- MYC (MYC proto-oncogene, bHLH transcription factor): PMID 17634147, 15286719
- IGF1 (insulin like growth factor 1): PMID 9076342
- MYCN (MYCN proto-oncogene, bHLH transcription factor): PMID 10470095

Targets reported both ways (1):
- THBS1 (thrombospondin 1): PMID 15542786, 15618543

Targets, direction not stated (18):
- CCN2 (cellular communication network factor 2): PMID 10973960
- VEGFB (vascular endothelial growth factor B): PMID 17127464
- EREG (epiregulin): PMID 17430890
- BCL2 (BCL2 apoptosis regulator): PMID 12644474
- NPHS1 (NPHS1 adhesion molecule, nephrin): PMID 15504938, 23768159
- IL2RB (interleukin 2 receptor subunit beta): PMID 11960373
- NR5A1 (nuclear receptor subfamily 5 group A member 1): PMID 12130543
- HOXA10 (homeobox A10): PMID 23888944
- CTCF (CCCTC-binding factor): PMID 24534946
- KLK3 (kallikrein related peptidase 3): PMID 18631392
- CX3CL1 (C-X3-C motif chemokine ligand 1): PMID 17430890
- U2AF2 (U2 small nuclear RNA auxiliary factor 2): PMID 9784496
- CCN3 (cellular communication network factor 3): PMID 11502835
- WTAP (WT1 associated protein): PMID 17095724
- CDKN1A (cyclin dependent kinase inhibitor 1A): PMID 18202757
- ABCB1 (ATP binding cassette subfamily B member 1): PMID 10392899, 10860921
- JUNB (JunB proto-oncogene, AP-1 transcription factor subunit): PMID 17430890
- SNAI2 (snail family transcriptional repressor 2): PMID 17430890
